Ortholog: sRNA antisense regulator of TisB protein
KEGG ortholog K18526
Symbol: istR

Functional classification
  KEGG Orthology (KO) > Brite Hierarchies > Protein families: genetic information processing > Messenger RNA biogenesis
  KEGG Orthology (KO) > Brite Hierarchies > Protein families: signaling and cellular processes > Prokaryotic defense system
  KEGG Orthology (KO) > Brite Hierarchies > RNA family > Non-coding RNAs
  Messenger RNA biogenesis > Prokaryotic type > Bacterial mRNA degradation factors > Other RNA degradation factors > Bacterial Small RNA Regulators
  Prokaryotic defense system > Toxin-antitoxin system (TA system) > Type I TA system > TisB-IstR
  Non-coding RNAs > Other prokaryotic RNA > Antisense regulator

Genes in model organisms
  Escherichia coli K-12 MG1655: istR

References
  Vogel J et al. The small RNA IstR inhibits synthesis of an SOS-induced toxic peptide. Curr Biol 14:2271-6 (2004) doi:10.1016/j.cub.2004.12.003
